Tetrahydrofolate biosynthesis in Plasmodium vinckei

Class: Cofactor biosynthesis

Sub-pathway: 5,6,7,8-tetrahydrofolate from 7,8-dihydrofolate
Step 1 of 1: Bifunctional dihydrofolate reductase-thymidylate synthase, UniProt P46103, EC 1.5.1.3, 2.1.1.45
  (6S)-5,6,7,8-tetrahydrofolate + NADP(+) = 7,8-dihydrofolate + NADPH + H(+) [RHEA:15009]
  dUMP + (6R)-5,10-methylene-5,6,7,8-tetrahydrofolate = 7,8-dihydrofolate + dTMP [RHEA:12104]
